Organism: Arabidopsis thaliana
Source: PlantGSEA

Genes (169):
AGD13 AGL65 AGL87 AGL97 AGL99 ALE2 ARF10 ARI16 ARI9 AT1G23390 AT1G53550 AT1G54820 AT1G56720 AT1G64210 AT1G64380 AT1G64620 AT1G66320 AT1G66490 AT1G68820 AT1G74990 AT1G77200 AT1G77770 AT2G11200 AT2G14835 AT2G15580
AT2G20470 AT2G21380 AT2G21680 AT2G24230 AT2G33200 AT2G34000 AT2G37950 AT2G43260 AT3G05400 AT3G07070 AT3G11110 AT3G16280 AT3G18773 AT3G19390 AT3G28040 AT3G28620 AT3G28690 AT3G46160 AT3G47160 AT3G49040 AT3G49480 AT3G52440 AT3G57800 AT3G61950 AT4G01460
AT4G01930 AT4G02760 AT4G11770 AT4G12150 AT4G22250 AT4G25400 AT4G26580 AT4G29450 AT4G36590 AT4G39110 AT5G06490 AT5G08139 AT5G22920 AT5G24240 AT5G37790 AT5G38210 AT5G38250 AT5G38890 AT5G39030 AT5G42910 AT5G43410 AT5G45290 AT5G48990 AT5G52020 AT5G53540
AT5G55690 AT5G59260 AT5G61350 AT5G61590 AT5G62510 AT5G62860 AT5G62910 AUR2 BBX14 BBX15 BBX17 BEE2 BHLH101 BSK10 BZIP34 BZIP61 CDKD1;3 CES101 CKI1 CRC CRK3 CRK32 CRN CUL3 DOT3
DRIP2 EIL3 EMS1 EOL1 ESE3 FLS2 FMA GAI GATA2 GATA20 GBF2 GRH1 HAT14 HB-2 HB17 HB51 HBI1 HEC2 ICE1 IDD4 KNAT2 LYK2 MAPKKK13 MAX2 MGP
MP MPK12 MYB108 MYB115 MYB16 MYB29 MYB60 MYB63 MYB67 NAC046 NAC066 NAC3 NEK6 NF-YC11 NF-YC3 NF-YC6 NGA2 NPR3 OBP1 PC-MYB1 PEPR2 PERK6 PEX10 PHYA PID2
PIF3 PRK4 RKL1 RLK RPN1A RPT5A SEP2 SK9 SKIP3 SPL3 SRF4 STY1 TT16 UBC10 UGT85A3 WRKY35 WRKY8 XBAT35 ZCF61

DBM-downregulated by 1hr responsive signal tranduction components (protein kinases, transcription factors, and 26S proteasome components (TableS2b PubmedID:18400103)

Gene set: EHLTING_BDM_1H_DN
Background Plants are exposed to attack from a large variety of herbivores. Feeding insects can induce substantial changes of the host plant transcriptome. Arabidopsis thaliana has been established as a relevant system for the discovery of genes associated with response to herbivory, including genes for specialized (i.e. secondary) metabolism as well as genes involved in plant-insect defence signalling.Results Using a 70-mer oligonulceotide microarray covering 26,090 gene-specific elements, we monitored changes of the Arabidopsis leaf transcriptome in response to feeding by diamond back moth (DBM; Plutella xylostella) larvae. Analysis of samples from a time course of one hour to 24 hours following onset of DBM feeding revealed almost three thousand (2,881) array elements (including 2,671 genes with AGI annotations) that were differentially expressed (>2-fold; p[t-test] < 0.05) of which 1,686 also changed more than twofold in expression between at least two time points of the time course with p(ANOVA) < 0.05. While the majority of these transcripts were up-regulated within 8 h upon onset of insect feeding relative to untreated controls, cluster analysis identified several distinct temporal patterns of transcriptome changes. Many of the DBM-induced genes fall into ontology groups annotated as stress response, secondary metabolism and signalling. Among DBM-induced genes associated with plant signal molecules or phytohormones, genes associated with octadecanoid signalling were clearly overrepresented. We identified a substantial number of differentially expressed genes associated with signal transduction in response to DBM feeding, and we compared there expression profiles with those of previously reported transcriptome responses induced by other insect herbivores, specifically Pieris rapae, Frankliniella occidentalis, Bemisia tabaci,Myzus persicae, and Brevicoryne brassicae. Conclusion Arabidopsis responds to feeding DBM larvae with a drastic reprogramming of the transcriptome, which has considerable overlap with the response induced by other insect herbivores. Based on a meta-analysis of microarray Data we identified groups of transcription factors that are either affected by NA forms of biotic or abiotic stress including DBM feeding or, alternatively, were responsive to DBM herbivory but not to most other forms of stress
Authors: Liming Lai and Xijin Ge
Collection: Literature
